IMT4 (SGD:S000006660)
Organism: Saccharomyces cerevisiae S288C
Type: Gene Ontology causal activity model

Annotated activities:
- IMT4 has eukaryotic initiation factor eIF2 binding [PMID 14698289]
- IMT4 acts in translational initiation [PMID 9023104]
- IMT4 has triplet codon-amino acid adaptor activity [PMID 9023104]
Other statements:
- IMT4 (located in cytosol) [PMID 9023104]
- IMT4 (part of eukaryotic 43S preinitiation complex) [PMID 12008673]
- IMT4 (part of eukaryotic 48S preinitiation complex) [PMID 17242201]